Data on one enzyme class from the literature (BRENDA)
Natural substrates and products in Homo sapiens: ATP + (R)-4'-phosphopantothenate + L-cysteine -> AMP + diphosphate + N-[(R)-4'-phosphopantothenoyl]-L-cysteine [Manoj 2003, Yao 2009b, Patrone 2009, Daugherty 2002]; CTP + (R)-4'-phosphopantothenate + L-cysteine -> CMP + diphosphate + N-[(R)-4'-phosphopantothenoyl]-L-cysteine [Daugherty 2002]
Substrates and products in Homo sapiens: CTP + (R)-4'-phosphopantothenate + L-cysteine -> CMP + diphosphate + N-[(R)-4'-phosphopantothenoyl]-L-cysteine [Yao 2009b, Patrone 2009]; neither GTP nor UTP support enzyme activity with the human enzyme [Yao 2009b]
Cofactors in Homo sapiens: ATP [Manoj 2003]
Metals and ions in Homo sapiens: Mg2+ (activity is supported by Mg2+) [Yao 2009b]; Mn2+ (activity is supported by Mn2+) [Yao 2009b]; not influenced by Zn2+, Fe2+, Ca2+, and Cd2+ [Yao 2009b]
Inhibitors (-) in Homo sapiens: AMP [Yao 2009b]; ATP [Yao 2009b]; CMP [Yao 2009b]; CTP [Yao 2009b]; GTP [Yao 2009b]; UTP [Yao 2009b]; 5'-O-[hydroxy(3-[[(2R)-2-hydroxy-3,3-dimethyl-4-(phosphonooxy)butanoyl]amino]propoxy)phosphoryl]cytidine [Patrone 2009]; 5'-O-[hydroxy(3-[[(4R)-2-hydroxy-5,5-dimethyl-2-oxo-1,3,2lambda5-dioxaphosphinane-4-carbonyl]amino]propoxy)phosphoryl]cytidine [Patrone 2009]
Ki in Homo sapiens: 0.074 mM for CTP (at pH 7.6 and 37°C) [Yao 2009b]; 0.372 mM for GTP (at pH 7.6 and 37°C) [Yao 2009b]; 0.465 mM for ATP (at pH 7.6 and 37°C) [Yao 2009b]; 0.662 mM for UTP (at pH 7.6 and 37°C) [Yao 2009b]; 3.7 mM for AMP (at pH 7.6 and 37°C) [Yao 2009b]; 4.69 mM for CMP (at pH 7.6 and 37°C) [Yao 2009b]
IC50 in Homo sapiens: 0.01 mM for 5'-O-[hydroxy(3-[[(2R)-2-hydroxy-3,3-dimethyl-4-(phosphonooxy)butanoyl]amino]propoxy)phosphoryl]cytidine (pH and temperature not specified in the publication) [Patrone 2009]; 2.7 mM for 5'-O-[hydroxy(3-[[(4R)-2-hydroxy-5,5-dimethyl-2-oxo-1,3,2lambda5-dioxaphosphinane-4-carbonyl]amino]propoxy)phosphoryl]cytidine (pH and temperature not specified in the publication) [Patrone 2009]
KM in Homo sapiens: 0.013 mM for (R)-4'-phosphopantothenate (with ATP as cosubstrate, at pH 7.6 and 37°C) [Yao 2009b]; 0.014 mM for L-cysteine (with ATP as cosubstrate, at pH 7.6 and 37°C) [Yao 2009b]; 0.016 mM for L-cysteine (with CTP as cosubstrate, at pH 7.6 and 37°C) [Yao 2009b]; 0.057 mM for (R)-4'-phosphopantothenate (with CTP as cosubstrate, at pH 7.6 and 37°C) [Yao 2009b]; 0.265 mM for CTP (at pH 7.6 and 37°C) [Yao 2009b]; 0.269 mM for ATP (at pH 7.6 and 37°C) [Yao 2009b]
kcat in Homo sapiens: 0.53 s-1 for (R)-4'-phosphopantothenate (with CTP as cosubstrate, at pH 7.6 and 37°C) [Yao 2009b]; 0.56 s-1 for (R)-4'-phosphopantothenate (with ATP as cosubstrate, at pH 7.6 and 37°C) [Yao 2009b]
Subunits in Homo sapiens: homodimer (x-ray crystallography) [Manoj 2003]; homodimer (2 * 34940, electrospray mass spectrometry) [Yao 2009b]
Molecular weight in Homo sapiens: 34940 Da [Yao 2009b]
Crystal structure in Homo sapiens: hanging drop vapor diffusion method, using 24% polyethyleneglycol monomethyl ether 2000, 120 mM (NH4)2SO4, and 100 mM Tris-HCl (pH 8.5) [Manoj 2003]
Cloning in Homo sapiens: expressed in Escherichia coli B834(DE3) cells [Manoj 2003]; expressed in Escherichia coli BL21(DE3) cells [Yao 2009b]; expressed in Escherichia coli BL21 cells [Daugherty 2002]
Purification in Homo sapiens: Ni-NTA resin column chromatography [Manoj 2003]; Ni-NTA resin column chromatography, and Mono Q column chromatography [Yao 2009b]; Ni-NTA agarose column chromatography and Superdex 200 gel filtration [Daugherty 2002]
Natural substrates and products in Enterococcus faecalis: ATP + (R)-4'-phosphopantothenate + L-cysteine -> AMP + diphosphate + N-[(R)-4'-phosphopantothenoyl]-L-cysteine [Yao 2009a, Patrone 2009]
Substrates and products in Enterococcus faecalis: CTP + (R)-4'-phosphopantothenate + L-cysteine -> CMP + diphosphate + N-[(R)-4'-phosphopantothenoyl]-L-cysteine [Yao 2009a, Patrone 2009]
Inhibitors (-) in Enterococcus faecalis: CTP [Yao 2009a]; 5'-O-[hydroxy(3-[[(2R)-2-hydroxy-3,3-dimethyl-4-(phosphonooxy)butanoyl]amino]propoxy)phosphoryl]cytidine [Patrone 2009]; 5'-O-[hydroxy(3-[[(4R)-2-hydroxy-5,5-dimethyl-2-oxo-1,3,2lambda5-dioxaphosphinane-4-carbonyl]amino]propoxy)phosphoryl]cytidine [Patrone 2009]
Ki in Enterococcus faecalis: 0.652 mM for CTP (at pH 7.6 and 37°C) [Yao 2009a]
IC50 in Enterococcus faecalis: 0.000065 mM for 5'-O-[hydroxy(3-[[(2R)-2-hydroxy-3,3-dimethyl-4-(phosphonooxy)butanoyl]amino]propoxy)phosphoryl]cytidine (pH and temperature not specified in the publication) [Patrone 2009]; 0.018 mM for 5'-O-[hydroxy(3-[[(4R)-2-hydroxy-5,5-dimethyl-2-oxo-1,3,2lambda5-dioxaphosphinane-4-carbonyl]amino]propoxy)phosphoryl]cytidine (pH and temperature not specified in the publication) [Patrone 2009]
KM in Enterococcus faecalis: 0.017 mM for (R)-4'-phosphopantothenate (at pH 7.6 and 37°C) [Yao 2009a]; 0.086 mM for L-cysteine (at pH 7.6 and 37°C) [Yao 2009a]; 0.156 mM for CTP (at pH 7.6 and 37°C) [Yao 2009a]
kcat in Enterococcus faecalis: 2.9 s-1 for CTP (at pH 7.6 and 37°C) [Yao 2009a]; 2.9 s-1 for L-cysteine (at pH 7.6 and 37°C) [Yao 2009a]; 2.9 s-1 for (R)-4'-phosphopantothenate (at pH 7.6 and 37°C) [Yao 2009a]
Subunits in Enterococcus faecalis: homodimer (2 * 28000, SDS-PAGE) [Yao 2009a]; homodimer (2 * 28415, electrospray ionization mass spectroemtry) [Yao 2009a]; homodimer (2 * 28525, calculated from amino acid sequence) [Yao 2009a]
Molecular weight in Enterococcus faecalis: 28000 Da (2 * 28000, SDS-PAGE) [Yao 2009a]; 28415 Da [Yao 2009a]; 60000 Da (gel filtration) [Yao 2009a]
Cloning in Enterococcus faecalis: expressed in Escherichia coli BL21 AI cells [Yao 2009a]
Natural substrates and products in Escherichia coli: ATP + (R)-4'-phosphopantothenate + L-cysteine -> AMP + diphosphate + N-[(R)-4'-phosphopantothenoyl]-L-cysteine [Kupke 2004, Balibar 2011, Patrone 2009]
Substrates and products in Escherichia coli: CTP + (R)-4'-phosphopantothenate + L-cysteine -> CMP + diphosphate + N-[(R)-4'-phosphopantothenoyl]-L-cysteine [Kupke 2004, Patrone 2009]; the wild-type enzyme is not able to couple L-serine, L-alanine or DL-homocysteine to (R)-4'-phosphopantothenate [Kupke 2004]
Inhibitors (-) in Escherichia coli: 5'-O-[hydroxy(3-[[(2R)-2-hydroxy-3,3-dimethyl-4-(phosphonooxy)butanoyl]amino]propoxy)phosphoryl]cytidine [Patrone 2009]; 5'-O-[hydroxy(3-[[(4R)-2-hydroxy-5,5-dimethyl-2-oxo-1,3,2lambda5-dioxaphosphinane-4-carbonyl]amino]propoxy)phosphoryl]cytidine [Patrone 2009]
IC50 in Escherichia coli: 0.000068 mM for 5'-O-[hydroxy(3-[[(2R)-2-hydroxy-3,3-dimethyl-4-(phosphonooxy)butanoyl]amino]propoxy)phosphoryl]cytidine (pH and temperature not specified in the publication) [Patrone 2009]; 0.003 mM for 5'-O-[hydroxy(3-[[(4R)-2-hydroxy-5,5-dimethyl-2-oxo-1,3,2lambda5-dioxaphosphinane-4-carbonyl]amino]propoxy)phosphoryl]cytidine (pH and temperature not specified in the publication) [Patrone 2009]
Variants in Escherichia coli: A276V (the mutation affects enzyme activity) [Kupke 2004]; N210D (the mutation affects enzyme activity) [Kupke 2004]; R206Q (the mutation affects enzyme activity) [Kupke 2004]
Cloning in Escherichia coli: expressed in Escherichia coli M15 cells [Kupke 2004]
Purification in Escherichia coli: HiTrapQ column chromatography and Superdex 200 gel filtration [Kupke 2004]
Natural substrates and products in Streptococcus pneumoniae: ATP + (R)-4'-phosphopantothenate + L-cysteine -> AMP + diphosphate + N-[(R)-4'-phosphopantothenoyl]-L-cysteine [Patrone 2009]
Substrates and products in Streptococcus pneumoniae: CTP + (R)-4'-phosphopantothenate + L-cysteine -> CMP + diphosphate + N-[(R)-4'-phosphopantothenoyl]-L-cysteine [Patrone 2009]
Inhibitors (-) in Streptococcus pneumoniae: 5'-O-[hydroxy(3-[[(2R)-2-hydroxy-3,3-dimethyl-4-(phosphonooxy)butanoyl]amino]propoxy)phosphoryl]cytidine [Patrone 2009]; 5'-O-[hydroxy(3-[[(4R)-2-hydroxy-5,5-dimethyl-2-oxo-1,3,2lambda5-dioxaphosphinane-4-carbonyl]amino]propoxy)phosphoryl]cytidine [Patrone 2009]
IC50 in Streptococcus pneumoniae: 0.00001 mM for 5'-O-[hydroxy(3-[[(2R)-2-hydroxy-3,3-dimethyl-4-(phosphonooxy)butanoyl]amino]propoxy)phosphoryl]cytidine (pH and temperature not specified in the publication) [Patrone 2009]; 0.013 mM for 5'-O-[hydroxy(3-[[(4R)-2-hydroxy-5,5-dimethyl-2-oxo-1,3,2lambda5-dioxaphosphinane-4-carbonyl]amino]propoxy)phosphoryl]cytidine (pH and temperature not specified in the publication) [Patrone 2009]
Natural substrates and products in Drosophila melanogaster: ATP + (R)-4'-phosphopantothenate + L-cysteine -> AMP + diphosphate + N-[(R)-4'-phosphopantothenoyl]-L-cysteine [Bosveld 2008]
Function in Drosophila melanogaster: malfunction (enzyme mutations disrupt female fecundity, affect egg chamber development, and also induce alterations in scutellar patterning and cause wing vein abnormalities) [Bosveld 2008]; physiological function (the enzyme is required for various processes that occur during oogenesis including chorion patterning) [Bosveld 2008]
Source tissue in Drosophila melanogaster: egg [Bosveld 2008]; oocyte [Bosveld 2008]
Natural substrates and products in Arabidopsis thaliana: ATP + (R)-4'-phosphopantothenate + L-cysteine -> AMP + diphosphate + N-[(R)-4'-phosphopantothenoyl]-L-cysteine [Kupke 2003]
Cofactors in Arabidopsis thaliana: ATP [Kupke 2003]
Cloning in Arabidopsis thaliana: expressed in Escherichia coli TB1 cells [Kupke 2003]
Natural substrates and products in Pseudomonas aeruginosa: ATP + (R)-4'-phosphopantothenate + L-cysteine -> AMP + diphosphate + N-[(R)-4'-phosphopantothenoyl]-L-cysteine [Balibar 2011]
Natural substrates and products in Escherichia coli K-1: ATP + (R)-4'-phosphopantothenate + L-cysteine -> AMP + diphosphate + N-[(R)-4'-phosphopantothenoyl]-L-cysteine [Balibar 2011]

Enzyme: EC 6.3.2.51: phosphopantothenate-cysteine ligase (ATP).
KEGG pathways: Pantothenate and CoA biosynthesis
MetaCyc pathways: coenzyme A biosynthesis II (eukaryotic); taurine biosynthesis II
Protein in Homo sapiens: PPCS (Q9HAB8) [Manoj 2003]; studied in [Yao 2009b, Patrone 2009, Daugherty 2002]
Names used in Homo sapiens: CoaB [Manoj 2003, Yao 2009b, Patrone 2009, Daugherty 2002]; PPC synthetase [Manoj 2003]; phosphopantothenoylcysteine synthetase [Yao 2009b, Patrone 2009, Daugherty 2002]; PPCS [Yao 2009b, Patrone 2009, Daugherty 2002]
Protein in Enterococcus faecalis: studied in [Yao 2009a, Patrone 2009]
Names used in Enterococcus faecalis: CoaB [Yao 2009a, Patrone 2009]; phosphopantothenoylcysteine synthetase [Yao 2009a, Patrone 2009]; PPCS [Yao 2009a, Patrone 2009]
Protein in Escherichia coli: studied in [Kupke 2004, Balibar 2011, Patrone 2009]
Names used in Escherichia coli: 4'-phosphopantothenoylcysteine synthetase [Kupke 2004]; CoaB [Kupke 2004, Balibar 2011, Patrone 2009]; Dfp [Kupke 2004]; PPC-synthetase [Kupke 2004]; phosphopantothenoylcysteine synthetase [Balibar 2011, Patrone 2009]; PPCS [Balibar 2011, Patrone 2009]
Protein in Streptococcus pneumoniae: studied in [Patrone 2009]
Names used in Streptococcus pneumoniae: CoaB [Patrone 2009]; phosphopantothenoylcysteine synthetase [Patrone 2009]; PPCS [Patrone 2009]
Protein in Drosophila melanogaster: studied in [Bosveld 2008]
Names used in Drosophila melanogaster: PPCS [Bosveld 2008]
Protein in Arabidopsis thaliana: studied in [Kupke 2003]
Names used in Arabidopsis thaliana: 4'-phosphopantothenoylcysteine synthetase [Kupke 2003]; CoaB [Kupke 2003]; PPC synthetase [Kupke 2003]
Protein in Pseudomonas aeruginosa: studied in [Balibar 2011]
Names used in Pseudomonas aeruginosa: CoaB [Balibar 2011]; phosphopantothenoylcysteine synthetase [Balibar 2011]; PPCS [Balibar 2011]
Protein in Escherichia coli K-1: studied in [Balibar 2011]

References:
[Kupke 2004] Kupke, T. Active-site residues and amino acid specificity of the bacterial 4'-phosphopantothenoylcysteine synthetase CoaB (2004), Eur. J. Biochem., 271, 163-172.
[Manoj 2003] Manoj, N.; Strauss, E.; Begley, T.P.; Ealick, S.E. Structure of human phosphopantothenoylcysteine synthetase at 2.3 A resolution (2003), Structure, 11, 927-936.
[Bosveld 2008] Bosveld, F.; Rana, A.; Lemstra, W.; Kampinga, H.H.; Sibon, O.C. Drosophila phosphopantothenoylcysteine synthetase is required for tissue morphogenesis during oogenesis (2008), BMC Res. Notes, 1, 75.
[Yao 2009a] Yao, J.; Patrone, J.D.; Dotson, G.D. Characterization and kinetics of phosphopantothenoylcysteine synthetase from Enterococcus faecalis (2009), Biochemistry, 48, 2799-2806.
[Yao 2009b] Yao, J.; Dotson, G.D. Kinetic characterization of human phosphopantothenoylcysteine synthetase (2009), Biochim. Biophys. Acta, 1794, 1743-1750.
[Balibar 2011] Balibar, C.J.; Hollis-Symynkywicz, M.F.; Tao, J. Pantethine rescues phosphopantothenoylcysteine synthetase and phosphopantothenoylcysteine decarboxylase deficiency in Escherichia coli but not in Pseudomonas aeruginosa (2011), J. Bacteriol., 193, 3304-3312.
[Patrone 2009] Patrone, J.D.; Yao, J.; Scott, N.E.; Dotson, G.D. Selective inhibitors of bacterial phosphopantothenoylcysteine synthetase (2009), J. Am. Chem. Soc., 131, 16340-16341.
[Daugherty 2002] Daugherty, M.; Polanuyer, B.; Farrell, M.; Scholle, M.; Lykidis, A.; de Crecy-Lagard, V.; Osterman, A. Complete reconstitution of the human coenzyme A biosynthetic pathway via comparative genomics (2002), J. Biol. Chem., 277, 21431-21439.
[Kupke 2003] Kupke, T.; Hernandez-Acosta, P.; Culianez-Macia, F.A. 4-phosphopantetheine and coenzyme A biosynthesis in plants (2003), J. Biol. Chem., 278, 38229-38237.